Organism: Mus musculus
Source: miRTarBase
Content: experimentally tested microRNA to target interactions; genes are those of the organism named

Repressed targets with strong evidence (2):
- Phb2 (prohibitin 2): Luciferase reporter assay, qRT-PCR; PMID 21305051
- Cd3g (CD3 antigen, gamma polypeptide): Luciferase reporter assay, qRT-PCR; PMID 21305051

microRNA: hsa-miR-672
